Summary of putative interactions as atmospheric carbon dioxide levels increase in a C3 plant that assimilates nitrate in their leaves
Fertilizer Rate-Associated Increase in Foliar Jasmonate Burst Observed in Wounded Arabidopsis thaliana Leaves is Attenuated at eCO2. Julian Martinez Henao, et al. Front Plant Sci. 2019;10:1636. PMC6977439, F1

Summary of putative interactions as atmospheric carbon dioxide levels increase in a C3 plant that assimilates nitrate in their leaves. At present atmospheric conditions, the enzyme ribulose 1,5-bisphosphate carboxylase/oxygenase (Rubisco) catalyzes both the carboxylation of ribulose 1,5-bisphosphate, utilizing ATP and NADPH + H+ to generate triose-phosphates through the Calvin-Benson-Bassham (CBB) cycle that can be used in sucrose biosynthesis, or the oxygenation, to produce compounds that must be “salvaged” through photorespiration (PR). In the PR pathway, reductant equivalents are shuttled from the chloroplast through the malate/oxaloacetic acid (OAA) transporter to the cytosol and then peroxisome. A portion of these reductant equivalents remain in the cytosol where they are used for metabolic processes, such as to maintain redox homeostasis through the glutathione-ascorbate Foyer-Halliwell-Asada cycle or nitrate reduction. After nitrate is reduced, nitrite is transported into the chloroplast where it is reduced by nitrite reductase (NiR) and reduced ferredoxin (Fd-) to ammonium ion. Ammonium ion, either produced from nitrate assimilation or received via the phloem, is further converted to glutamine and then glutamate; this later conversion, catalyzed by glutamine-oxoglutarate aminotransferase (GOGAT) also requires Fd-. Thus, Fd- produced through the thylakoid-associated light-dependent reactions is necessary for nitrogen assimilation and also to generate NADPH required for the CBB cycle via the Fd–dependent NADP+ reductase (FNR). Under predicted future environmental conditions, elevated atmospheric carbon dioxide (eCO2) will favour the Rubisco carboxylation over oxygenation reaction, increasing the demand for NADPH, generated by FNR, in the CBB cycle. Cytosolic reductant levels may decrease as photorespiration decreases and this may affect cellular redox balance (Foyer-Halliwell-Asada cycle) that links to defence phytohormone levels as well as nitrate assimilation. The phytohormones jasmonic acid (JA) and salicylic acid (SA) have reciprocal negative effects on each other which allows the plant to fine tune its defense responses to the environment. Asc, reduced form of ascorbate; CBB, Calvin-Benson-Bassham cycle; DHA, dehydroascorbate, oxidized form of ascorbate; eCO2, elevated carbon dioxide; Fd-, reduced ferredoxin; FNR, ferredoxin-dependent NADPH reductase; GS, glutamine synthetase; GSH, reduced glutathione; GOGAT, glutamine-oxoglutarate aminotransferase; GR, glutathione reductase; GSSG, oxidized glutathione; H2O, water; H2O2, hydrogen peroxide; ICS1, isochorismate synthase1; JA, jasmonic acid; MDH, malate dehydrogenase; MDHA, monodehydroascorbate; MDHAR, monodehydroascorbate reductase; NAD, oxidized form of nicotinamide adenine nucleotide; NADH, reduced form of nicotinamide adenine nucleotide; NADP, oxidized form of nicotinamide adenine nucleotide phosphate; NADPH, reduced form of nicotinamide adenine nucleotide phosphate; NH4+, ammonium ion; NiR, nitrite reductase; NO2-, nitrite; NO3-, nitrate; NR, nitrate reductase; OAA, oxaloacetic acid; PR, photorespiration; Rubisco, ribulose 1,5-bisphosphate carboxylase/oxygenase; SA, salicylic acid.
